Reaction: UDP-N-acetyl-D-glucosamine + Peptide-L-serine <-> UDP + Peptide-3-O-(N-acetyl-D-glucosaminyl)-L-serine (SABIO-RK)
MetaNetX Reaction: MNXR172230

Homo sapiens: protein O-GlcNAc transferase (EC 2.4.1.255).
  Peptide-L-serine + UDP-N-acetyl-D-glucosamine => UDP + Peptide-3-O-(N-acetyl-D-glucosaminyl)-L-serine; rate law Michaelis-Menten; recombinant; pH 7.4, 22 °C; concentration(unknown compound) 3.2e-08 M, concentration(UDP-N-acetyl-D-glucosamine) 4e-07 to 2.5e-05 M, Km(UDP-N-acetyl-D-glucosamine) 2.3e-06 ± 3.6e-07 M, kcat 0.004833 ± 0.0002 s^-1, concentration(Peptide-L-serine) 0.003 M, kcat/Km(UDP-N-acetyl-D-glucosamine) 2000 ± 233.3 M^-1 s^-1
Homo sapiens: protein O-GlcNAc transferase (EC 2.4.1.255), OGT (O15294). Source: Structure of human O-GlcNAc transferase and its complex with a peptide substrate (PMID 21240259).
  UDP-N-acetyl-D-glucosamine + Peptide-L-serine => Peptide-3-O-(N-acetyl-D-glucosaminyl)-L-serine + UDP; recombinant; pH 7.4, 22 °C; concentration(unknown compound) 3.2e-08 M, concentration(UDP-N-acetyl-D-glucosamine) 4e-07 to 5e-05 M, concentration(Peptide-L-serine) 0.003 M, Km(UDP-N-acetyl-D-glucosamine) 2.5e-06 M
  UDP-N-acetyl-D-glucosamine + Peptide-L-serine => Peptide-3-O-(N-acetyl-D-glucosaminyl)-L-serine + UDP; recombinant; pH 7.4, 22 °C; concentration(UDP-N-acetyl-D-glucosamine) 5e-05 to 0.004 M, concentration(unknown compound) 6e-07 M, Km(UDP-N-acetyl-D-glucosamine) 7.5e-05 M, concentration(Peptide-L-serine) 0.003 M
  UDP-N-acetyl-D-glucosamine + Peptide-L-serine => Peptide-3-O-(N-acetyl-D-glucosaminyl)-L-serine + UDP
  Peptide-L-serine + UDP-N-acetyl-D-glucosamine => UDP + Peptide-3-O-(N-acetyl-D-glucosaminyl)-L-serine
  Peptide-L-serine + UDP-N-acetyl-D-glucosamine => Peptide-3-O-(N-acetyl-D-glucosaminyl)-L-serine + UDP
  UDP-N-acetyl-D-glucosamine + Peptide-L-serine => UDP + Peptide-3-O-(N-acetyl-D-glucosaminyl)-L-serine